PHOSPHO2 (Homo sapiens): relations recorded in HumanCyc
The pairs below are inferred automatically from reactions and complexes. Any citations are for those, not for the pair itself.

PHOSPHO2 catalyses a step that follows the step catalysed by PNPO [PMID 12824491, 16054448].
PHOSPHO2 controls consumption of pyridoxal 5'-phosphate(2-) [PMID 16054448].
PHOSPHO2 controls production of pyridoxal [PMID 16054448].